# ModE regulon

Organism: Ralstonia solanacearum GMI1000
Source: RegPrecise 3
Regulator type: Transcription factor
Regulation mode: repressor
Size: 1 genes in 1 operons
Method: comparative genomics reconstruction; positions are relative to the first gene's start codon

Regulated operons:
- modA. Site: GGCGTTATATCGGCCCGTATATTACGAT at -57 (score 4.8). Genes: modA (RSp0106): Molybdenum ABC transporter, periplasmic molybdenum-binding protein ModA (TC 3.A.1.8.1).

Biological process: Molybdenum homeostasis
Effector: Molybdate
Regulator family: ModE
Regulator locus tag: RS05434
Regulog: ModE - Ralstonia
